Pyridoxal 5'-phosphate biosynthesis in Streptococcus pneumoniae (strain Taiwan19F-14)

Class: Cofactor biosynthesis

Member: Pyridoxal 5'-phosphate synthase subunit PdxS, gene pdxS (SPT_0807), UniProt C1CQQ0, EC 4.3.3.6
  aldehydo-D-ribose 5-phosphate + D-glyceraldehyde 3-phosphate + L-glutamine = pyridoxal 5'-phosphate + L-glutamate + phosphate + 3 H2O + H(+) [RHEA:31507]
  Function: Catalyzes the formation of pyridoxal 5'-phosphate from ribose 5-phosphate (RBP), glyceraldehyde 3-phosphate (G3P) and ammonia. The ammonia is provided by the PdxT subunit. Can also use ribulose 5-phosphate and dihydroxyacetone phosphate as substrates, resulting from enzyme-catalyzed isomerization of RBP and G3P, respectively.
  Evidence for the pathway: by sequence model
Member: Pyridoxal 5'-phosphate synthase subunit PdxT, gene pdxT (SPT_0808), UniProt C1CQQ1, EC 4.3.3.6, 3.5.1.2
  aldehydo-D-ribose 5-phosphate + D-glyceraldehyde 3-phosphate + L-glutamine = pyridoxal 5'-phosphate + L-glutamate + phosphate + 3 H2O + H(+) [RHEA:31507]
  L-glutamine + H2O = L-glutamate + NH4(+) [RHEA:15889]
  Evidence for the pathway: by sequence model
